Curated chemical-gene interactions, Comparative Toxicogenomics Database
Organism: Danio rerio

The compound results in increased expression of mRNA:
- aars1, abcb5, abcb9, abcc12, abcc2, abcc6b.2, abch1, abrab, acss1, acvr2ba, adam8a, adam8b, adamts8a, adgre10, adm2a, adora2ab, adora2b, afap1l1b, aifm4, aldh1l2, alg5, alpk3a, angpt2a, ankrd37, ankrd9, anks3, arg2, arhgef1, arl14, arpp21, arrdc2, arrdc3a, arrdc3b, asns, atf3, atf5a, atf5b, atf6, bach1b, bag3, bbc3, bcat1, bcl3, bcl6ab, bfsp2, bhlhe40, bhlhe41, birc7, bloc1s6, bmf2, bnip3lb, brf1a, bri3, c4b, c6.2, c7b, cad, casp9, cbsb, cbx7a, ccdc149b, ccl34a.3, ccn1l1, cdkn1a, cebpb, cebpd, cebpg, cfb, chac1, chordc1a, chrng, ciarta, ckba, clu, cmbl, cmklr1, cox4i1l, cpt1a2b, cracdlb, crema, crtac1a, cry1a, cry5, cry-dash, ctns, ctsba, ctsd, ctsla, gja2, cxcl18b, cxcr3.3, cyp1b1, cyp51a1, dbpb, ddb2, ddhd2, ddit3, ddit4, ddx21, derl3, desma, dhrs12, dlc, dnajb1b, dnajb2, dpagt1, dusp22a, dusp4, dusp8b, eef2k, egln2, egln3, egr2a, ehbp1l1a, eif2ak1, eif4ebp3l, epdl1, epha2a, eprs1, ero1a, ethe1, ezh1, f2r, retreg1, fam167ab, mims1a, fbxo32, fbxo8, fech, fitm2, flcn, flnca, fn1b, fnip2, fosaa, fosab, fosb, fosl1a, fosl2, foxn4, fpgs, fthl27, ftr86, fuca1.1, g0s2, g6pc1a.1, gadd45aa, gadd45ba, galca, galns (PMID 31238190)
- castor2, gda, gldc, gpia, gsr, gss, gtpbp1, gtpbp4, h1-10, h1-0, h1l1, hagh, hax1, hbbe3, hbegfa, hcar1-4, he1.1, he1.2, hephl1b, herc4, hexb, hgfa, higd1a, histh1l1, hmgcra, homeza, hsp70.1, hsp70.2, hsp70.3, hsp70l, hsp90aa1.2, hspa1b, hspa4a, hspa8b, hspb1, hspb11, hspb8, hspb9, hsph1, iars1, ifnphi1, igf2r, igfbp1b, igfn1.2, il11a, il12rb2l, il13ra1, il21r.1, ing5a, invs, irak3, irf3, irf7, irf9, irs2a, isca1, isg15, isg20, itprip, jdp2b, jun, junba, jund, poglut2, kel, klhl38b, lctla, leng9, lepb, lepr, lgals9l1, lgmn, lonrf1, loxl2a, lpin1a, lrrc58a, maff, map1lc3cl, map3k14a, mars1, mat2ab, mcl1a, mgst3b, mhc1uba, mideasb, mief2, mknk1, mknk2b, mlip, mmp13a.1, mmp30, mmp9, mos, ms4a17a.11, msmo1, mtcl3b, mthfr, mustn1b, mvp, mych, myoz3a, nars1, ncs1a, ndufaf7, nek6, nes, nfat5a, nfe2l1a, nfe2l2b, nkx2.2b, noctb, npas4a, nr0b2a, nr1d1, nr1h5, nupr1b, oat, ociad2, ocstamp, optc, optn, p4ha1b, p4ha2, pah, pck1, pdap1b, pdcd4b, pde10a, pde4ca, pdk2a, per1a, per1b, pfkfb3, pfkmb, phgdh, pi4k2a, pik3ip1, plekhn1, plin2, pnpla2, polr3gla, ppm1kb, ppp1r15a, ppp1r15b, ppp1r27a, ppp1r3cb, ppp2r3a, pptc7a, slc66a1, prdx1 (PMID 31238190)
- prodha, prodhb, prx, psat1, ptgs2b, pth1a, pttg1ipb, rab40b, rab43, rab7b, rdh10b, relb, rgcc, rgs4, rhbdd1, riok3, rnaset2, rrad, rtn4rl2a, rtn4rl2b, runx2b, saraf, scd, sdc4, sec22ba, selenow2b, serpine1, serping1, sesn2, sgk2b, sik1, slc12a9, slc16a3b, slc16a6b, slc16a9a, slc1a4, slc22a31, slc25a36b, slc25a47a, slc2a1b, slc2a3a, slc2a3b, slc39a1, slc3a2b, slc41a1, slc43a2b, slc45a2, slc4a2a, slc6a15, slc6a8, slc7a3a, slc7a7, smad9, smtnl1, snap23.2, soat1, socs3a, socs3b, sp7, sptlc2b, sqor, sqstm1, srebf1, sst2, stat3, stc2a, stmn4l, stra6l, sult6b1, synm, sypl2b, tars1, tbc1d2, tcap, tdh, tefa, tgfbr2l, tgm2l, timp2b, tinagl1, tm4sf4, tmcc1a, tmem144a, tmem154, tnfaip2b, tnfb, tnfrsf1a, tns2b, tob1b, tpmt.1, tpmt.2, tpp1, trib3, trim55b, trim71, tspan2b, tspan36, tspo, tuft1a, uckl1b, ucp3, ugt5a1, ush1c, vegfab, vps13a, vtg7, wbp1lb, wbp2, xirp1, zbtb2a, znf395a, znf395b, znf800b, zte38 (PMID 31238190)
- cyp3a65, ggcx, mgp, nr1i2, tsku, vkorc1, vkorc1l1 (PMID 25094061)

The compound results in decreased expression of mRNA:
- a2m2e, abcf2a, acana, agr2, agxtb, alg10, alpl, anxa2b, apoa4b.1, apoa4b.2, apoa4b.3, apoba, apobb.2, apoc1, apoc2, arf3a, arr3a, atf7ip, atp1b2b, atp2b3a, calb2b, ccdc88aa, ccl25a, ccl34b.1, ccr12a, ces3, chadlb, ckmt2a, col10a1a, col11a2, col2a1a, col8a1a, col8a2, col9a1a, col9a2, col9a3, cpt2, creld2, crmp1, crygm2d11, csgalnact1a, ctsll, cyp27b1, cyp2r1, cyp4v2a, ddr2b, defbl1, dhfr, eevs, elnb, elovl4b, entpd5a, epyc, etnppl, fabp10a, fabp7a, gask1a, fgfbp2b, fhl2b, fut9d, gdpd1, gnat1, gnb3a, gng13b, grin2ab, guk1b, habp2, hadhaa, hells, igfn1.3, krt1-19d, krt15, lgals3bp.1, lmln, lrfn4b, matn1, matn3a, mbpa, meltf, mia, mmp11b, msrb2, mt2, mthfd1a, muc5.2, mybpha, myhb, nefla, neurod6a, neurod6b, ngb, nherf4a, obscna, olig1, opn1lw2, opn1mw2, opn1sw1, opn1sw2, otos2, pcolceb, pnp4a, pnp4b, ptgr1.1, rbp2a, rbp2b, rcn3, rcvrn2, rcvrna, rgs20, rho, rnasel3, rnpep, rs1a, sae1, sagb, selenop, sephs1, septin5b, slc12a5b, slc26a6l1, slc47a4, slc6a1a, sned1, sox9a, spam1, srr, sult1st6, sult3st4, syngap1a, tfa, tmem176l.3b, tmx3a, tnxba, trpv6, tspan13a, ucmab, uox, vil1, ccn6, xkr8.2 (PMID 31238190)
- isl1a, nkx2-5 (PMID 40504024)

Interactions in context:
- [Teratogens results in increased abundance of the compound] which results in increased expression of CASP3 protein (PMID 37531284)

Effects on cell and tissue processes:
- the compound results in decreased cardiac chamber development, in Embryo, Nonmammalian, Heart (PMID 40504024)
- the compound results in decreased embryonic camera-type eye morphogenesis, in Embryo, Nonmammalian, Liver (PMID 31238190)
- the compound results in decreased embryonic cranial skeleton morphogenesis, in Embryo, Nonmammalian, Skull (PMID 31238190)
- the compound results in decreased embryonic heart tube development, in Embryo, Nonmammalian, Heart (PMID 40504024)
- the compound results in decreased heart looping, in Embryo, Nonmammalian, Heart (PMID 40504024)
- the compound results in decreased liver development, in Embryo, Nonmammalian, Liver (PMID 31238190)
- the compound results in increased negative regulation of bone mineralization, in Embryo, Nonmammalian, Skull (PMID 31238190)
- the compound results in increased negative regulation of bone mineralization, in Embryo, Nonmammalian, Spine (PMID 31238190)
- the compound results in increased negative regulation of bone mineralization, in Embryo, Nonmammalian, Animal Fins (PMID 31238190)
- the compound results in increased negative regulation of collagen fibril organization, in Embryo, Nonmammalian, Spine (PMID 31238190)
- the compound results in increased negative regulation of multicellular organism growth, in Embryo, Nonmammalian (PMID 31238190)
- [Teratogens results in increased abundance of the compound] which results in decreased neural crest cell migration, in Embryo, Nonmammalian, Neural Crest (PMID 37531284)
- the compound promotes the reaction [ABCC6A gene mutant form results in increased positive regulation of biomineral tissue development], in Skeleton (PMID 25758222)
- the compound results in increased positive regulation of biomineral tissue development, in Skeleton (PMID 25758222)
- [Teratogens results in increased abundance of the compound] which results in increased positive regulation of cysteine-type endopeptidase activity involved in apoptotic process, in Embryo, Nonmammalian, Neural Crest (PMID 37531284)

Compound: Warfarin (MeSH D014859)
